A KEGG ortholog group

Pathways
Two-component system (map02020)

Functional classification
KEGG Orthology (KO) > Brite Hierarchies > Protein families: metabolism > Protein kinases
KEGG Orthology (KO) > Brite Hierarchies > Protein families: signaling and cellular processes > Two-component system
KEGG Orthology (KO) > Brite Hierarchies > Protein families: signaling and cellular processes > Bacterial motility proteins
Protein kinases > Histidine kinases > CheA family [OT]
Two-component system > CheA family > PixL-PixGH (positive phototaxis)
Bacterial motility proteins > Pilus system > Positive phototactic motility proteins

Name of this ortholog: two-component system, chemotaxis family, sensor histidine kinase and response regulator PixL
KEGG ortholog K11526
Symbol: pixL

Genes in model organisms
Synechocystis sp. PCC 6803: sll0043

Cross-references
COG: COG0643
GO: 0000155 0000156

References
Yoshihara S and Ikeuchi M. Phototactic motility in the unicellular cyanobacterium Synechocystis sp. PCC 6803. Photochem Photobiol Sci 3:512-8 (2004) PMID:15170479 [Synechocystis]
